ARHGEF33 (Homo sapiens): relations recorded in Comparative Toxicogenomics Database

ARHGEF33 is affected by Licochalcone B [PMID 33647349]; benzo[a]pyrene [PMID 27901495]; testosterone [PMID 33359661]; valproic acid [PMID 29154799].